# DISC1-DRD2 complex

Organism: Homo sapiens
Source: CORUM
Cell line: Striatal neurons
Purification: coimmunoprecipitation
Reference: PMID 25433637

DRD2 forms a protein complex with Disrupted in Schizophrenia1 (DISC1) that facilitates D2R-mediated glycogen synthase kinase (GSK)-3 signaling and inhibits agonist-induced D2R internalization (PMID:25433637).

Subunits (2):
- DISC1 (DISC1 scaffold protein): Disrupted in schizophrenia 1 protein
- DRD2 (dopamine receptor D2): D(2) dopamine receptor

Functions: G protein-coupled receptor signaling pathway; G protein-coupled dopamine receptor signaling pathway
Disease: D2R-DISC1 complex levels are increased in conjunction with decreased GSK-3alpha/beta (Ser21/9) phosphorylation in both postmortem brain tissue from schizophrenia patients and in Disc1-L100P mutant mice, an animal model with behavioral abnormalities related to schizophrenia (PMID: 25433637).
